A glycan

## Properties
- Mass: 410.4
- Composition: (Glc)1 (LRha3Ac4Ac)1

This glycan is (Glc)1 (LRha3Ac4Ac)1.
KEGG glycan G12555

## Cross-references
- CCSD
- GlyTouCan: G78962IY
- JCGGDB: JCGG-STR016066
